Organism: Homo sapiens
Source: OmniPath curated transcription factor targets

Targets, with the resources that list them (512):
- ABCA1: CollecTRI, DoRothEA, ExTRI, NTNU.Curated, RegNetwork, TRED, TRRUST; PMID 11839742, 11861672
- ABL1: ENCODE-proximal
- ACTMAP: ENCODE-proximal
- ADAMTS16: ENCODE-distal
- ADAR: ENCODE-proximal
- ADGRF1: ENCODE-distal
- ADGRF4: ENCODE-distal
- ADIRF: ENCODE-distal
- ADNP2: ENCODE-proximal
- AFF4: ENCODE-proximal
- AGR2: ENCODE-distal
- AGR3: ENCODE-distal
- AGRP (agouti related neuropeptide): ENCODE-proximal
- AGTRAP: CollecTRI, DoRothEA, ENCODE-proximal, ExTRI, HOCOMOCO, JASPAR, NTNU.Curated, ReMap; PMID 23653383
- AIF1L: ENCODE-proximal
- AKT1S1: ENCODE-proximal
- ALG1: DoRothEA, ENCODE-proximal, JASPAR, ReMap
- AMDHD2 (amidohydrolase domain containing 2): ENCODE-proximal
- ANK1: ENCODE-distal
- ANKRD12: ENCODE-proximal
- ANKRD30BL: ENCODE-proximal
- AP5Z1: ENCODE-proximal
- APC (APC regulator of Wnt signaling pathway): CollecTRI, DoRothEA, ExTRI, FANTOM4, GEREDB, RegNetwork, TRED, TRRUST; PMID 11241666
- APEX1 (apurinic/apyrimidinic endodeoxyribonuclease 1): ENCODE-proximal
- APOA2: CollecTRI, DoRothEA, ExTRI, GEREDB, NTNU.Curated, RegNetwork, TRED, TRRUST; PMID 12959642, 9880489
- APOA5: CollecTRI, DoRothEA, ExTRI, TRRUST; PMID 15684402, 15941710, 18572192
- APOBR: ENCODE-proximal
- APOC1: ENCODE-distal
- APOC2: ENCODE-distal
- APOE: DoRothEA, ENCODE-distal, RegNetwork, TRED
- AR: CollecTRI, DoRothEA, HTRI, HTRIdb; PMID 15042619
- ARFGEF2: ENCODE-proximal
- ARSK: ENCODE-proximal
- ASCL1: ENCODE-distal
- ASCL2 (achaete-scute family bHLH transcription factor 2): CollecTRI, DoRothEA, TRRUST; PMID 12917334
- ASPH: CollecTRI, DoRothEA, TRRUST; PMID 19087304
- ASPSCR1: ARACNe-GTEx, DoRothEA, ENCODE-distal, JASPAR, ReMap
- ATG3 (autophagy related 3): ENCODE-proximal
- ATP5F1A: CollecTRI, DoRothEA, GEREDB, RegNetwork, TRED, TRRUST; PMID 10434034, 9099698
- ATP6V0B: ENCODE-proximal
- ATP6V0C: ENCODE-proximal
- ATP6V0D1: ENCODE-proximal
- ATP6V1C1: ENCODE-proximal
- ATP6V1G1: ENCODE-proximal
- ATP6V1H (ATPase H+ transporting V1 subunit H): ENCODE-proximal
- ATXN3: ENCODE-proximal
- AVP: CollecTRI, DoRothEA, ExTRI, GEREDB, PAZAR, RegNetwork, TFactS, TRED; PMID 15856526, 10585887, 12403649
- B2M: CollecTRI, DoRothEA, GEREDB, RegNetwork, SIGNOR, TRED, TRRUST; PMID 12480693
- BACC1: ENCODE-proximal
- BAX (BCL2 associated X, apoptosis regulator): ENCODE-proximal
- BCAS1: ENCODE-distal
- BCL2: ENCODE-distal
- BCLAF1: ENCODE-distal
- BCR: DoRothEA, ENCODE-proximal, ReMap
- BLOC1S1: ENCODE-proximal
- BOLA1: ENCODE-proximal
- BRCA1: CollecTRI, DoRothEA, ENCODE-distal, RegNetwork, TRED, TRRUST; PMID 14502648
- BRCA2: CollecTRI, DoRothEA, ExTRI, FANTOM4, HOCOMOCO, JASPAR, NTNU.Curated, RegNetwork, TRED, TRRUST; PMID 10557089
- C19orf47 (chromosome 19 open reading frame 47): ENCODE-proximal
- CA5A (carbonic anhydrase 5A): ENCODE-distal
- CACUL1: ENCODE-proximal
- CAPG: ENCODE-distal
- CAPS: ENCODE-distal
- CASP14: ENCODE-distal
- CCDC116: ENCODE-proximal
- CCDC32: ENCODE-proximal
- CCNK: ENCODE-distal
- CCNT1: ENCODE-proximal
- CD19: ENCODE-distal
- CD2: CollecTRI, DoRothEA, RegNetwork, TRED, TRRUST; PMID 7929376
- CD37 (CD37 molecule): DoRothEA, ENCODE-distal, ReMap
- CD40LG (CD40 ligand): CollecTRI, DoRothEA, TRRUST; PMID 12663664
- CD59: ENCODE-distal
- CD7: ENCODE-distal
- CD70: ENCODE-distal
- CD79A: ENCODE-distal
- CDK4: CollecTRI, DoRothEA, ENCODE-proximal, HOCOMOCO, HTRI, HTRIdb; PMID 15208653
- CDK7: ENCODE-proximal
- CDKL1: ENCODE-distal
- CDKL3: ENCODE-proximal
- CEACAM1: CollecTRI, DoRothEA, DoRothEA-A, ENCODE-distal, HTRI, HTRIdb, RegNetwork, TRED, TRRUST; PMID 21050451, 8055923
- CEACAM21: ENCODE-distal
- CEACAM5: CollecTRI, DoRothEA, ENCODE-distal, RegNetwork, TRED, TRRUST; PMID 7876096
- CEACAM6: DoRothEA, ENCODE-distal, JASPAR, RegNetwork, TRED
- CENPP: ENCODE-proximal
- CEP162: ENCODE-proximal
- CFTR: CollecTRI, DoRothEA, ExTRI, NTNU.Curated, TRRUST; PMID 23560079
- CHL1: ENCODE-distal
- CLCN6: ENCODE-proximal
- CLCN7: ENCODE-proximal
- CLEC17A: ENCODE-distal
- CLLU1: ENCODE-distal
- CLN3: ENCODE-proximal
- CNPPD1 (cyclin Pas1/PHO80 domain containing 1): ENCODE-proximal
- COL6A1: ENCODE-distal
- COMMD4 (COMM domain containing 4): ENCODE-proximal
- COMMD8: ENCODE-proximal
- COMMD9: ENCODE-proximal
- CPNE5: ENCODE-distal
- CREBRF: ENCODE-proximal
- CSAG1: ENCODE-distal
- CSF1: ENCODE-distal
- CTCFL (CCCTC-binding factor like): ENCODE-distal
- CTNS: ENCODE-proximal
- CTSA: ENCODE-proximal
- CTSB: CollecTRI, DoRothEA, DoRothEA-A, ExTRI, HOCOMOCO, HTRI, HTRIdb, JASPAR, NTNU.Curated, ReMap, RegNetwork, TRED, TRRUST; PMID 14669984, 15276216
- CTSD: CollecTRI, DoRothEA, HOCOMOCO, JASPAR, RegNetwork, SIGNOR, TRED, TRRUST; PMID 9731700
- CTSH: ENCODE-distal
- CUTA: ENCODE-proximal
- CXCR2: CollecTRI, DoRothEA, TRRUST; PMID 10229837
- CXCR4: CollecTRI, DoRothEA, ENCODE-distal, RegNetwork, TRED, TRRUST; PMID 10229837
- CYP19A1: CollecTRI, DoRothEA, ExTRI, RegNetwork, TRED, TRRUST; PMID 12917334, 18165439
- CYP1A2: CollecTRI, DoRothEA, DoRothEA-A, HTRI, HTRIdb, RegNetwork, TRED; PMID 12663044
- CYP1B1: ENCODE-distal
- CYTIP: ENCODE-distal
- DCK: CollecTRI, DoRothEA, ExTRI, HTRI, HTRIdb, NTNU.Curated; PMID 14514691
- DCPH1 (damage control phosphatase 1): ENCODE-proximal
- DEGS2: ENCODE-distal
- DENND1C: ENCODE-distal
- DFFA (DNA fragmentation factor subunit alpha): ENCODE-proximal
- DGKI: ENCODE-distal
- DHDDS: ENCODE-proximal
- DHPS: ENCODE-proximal
- DHX35: ENCODE-proximal
- DLK2: ENCODE-distal
- DMKN: ENCODE-distal
- DMRT2: ENCODE-distal
- DNAJB9: ENCODE-proximal
- DNAJC8: ENCODE-proximal
- DOHH: ENCODE-proximal
- DOLK: ENCODE-proximal
- DRC3: ENCODE-proximal
- DRC9: ENCODE-proximal
- DSC1: ENCODE-distal
- DSC2: ENCODE-distal
- DSG1: ENCODE-distal
- DSG3: ENCODE-distal
- DVL2: ENCODE-proximal
- EBI3: ENCODE-distal
- EEF2 (eukaryotic translation elongation factor 2): DoRothEA, ENCODE-proximal, ReMap
- EHF: ENCODE-distal
- EIF3F: ENCODE-proximal
- EIF4E: ENCODE-proximal
- EIF4G1: ENCODE-proximal
- EME1: ENCODE-proximal
- ENPP2 (ectonucleotide pyrophosphatase/phosphodiesterase 2): ENCODE-distal
- EPAS1: CollecTRI, DoRothEA, TRRUST; PMID 23991099
- ERBB3: ENCODE-distal
- ERP29 (endoplasmic reticulum protein 29): ENCODE-proximal
- ESF1: ENCODE-proximal
- ETFB: ENCODE-distal
- ETV4: ENCODE-distal
- EVL: ENCODE-distal
- FADS3: ENCODE-distal
- FAF1: ENCODE-proximal
- FAHD1: ENCODE-proximal
- FAHD2B: ENCODE-distal
- FAM174C: ENCODE-proximal
- FBP1 (fructose-bisphosphatase 1): CollecTRI, DoRothEA, RegNetwork, TRED, TRRUST; PMID 11023824
- FCER1A: CollecTRI, DoRothEA, RegNetwork, TRED, TRRUST; PMID 11180124
- FCER2 (Fc epsilon receptor II): ENCODE-distal
- FGD2: ENCODE-distal
- FIBCD1 (fibrinogen C domain containing 1): ENCODE-proximal
- FMR1: CollecTRI, DoRothEA, ExTRI, FANTOM4, RegNetwork, SIGNOR, TRED, TRRUST; PMID 11058604, 15175277, 18782566
- FNDC3A: ENCODE-proximal
- FNIP1: ENCODE-proximal
- FUT3: ENCODE-distal
- FXYD3: ENCODE-distal
- FYB1: ENCODE-distal
- G6PC3: ENCODE-proximal
- GAA: ENCODE-proximal
- GABARAP: ENCODE-proximal
- GALNS: ENCODE-proximal
- GBA1: ENCODE-proximal
- GET4: DoRothEA, ENCODE-proximal, HOCOMOCO, ReMap
- GFI1: ENCODE-distal
- GLA: ENCODE-proximal
- GLYR1: ENCODE-proximal
- GNPTG: ENCODE-proximal
- GNS: ENCODE-proximal
- GPR132: ENCODE-distal
- GPR15LG: ENCODE-distal
- GPR18: ENCODE-distal
- GPR183: ENCODE-distal
- GPR87: ENCODE-distal
- GPRASP3: ENCODE-proximal
- GRAMD2B: ENCODE-distal
- GRHL3: ENCODE-distal
- GRN: ENCODE-proximal
- GSC: ENCODE-distal
- GSDMA: ENCODE-distal
- GTF2H1: ENCODE-proximal
- GTF2H2: ENCODE-distal
- H1-4: DoRothEA, ENCODE-proximal, ReMap
- H2BC5: ENCODE-proximal
- H4C9: ENCODE-proximal
- HAGH: ENCODE-proximal
- HCAR2: ENCODE-distal
- HCST: ENCODE-distal
- HDGFL2: ENCODE-proximal
- HELQ: ENCODE-proximal
- HEXA: ENCODE-proximal
- HEXA-AS1: ENCODE-proximal
- HIF1A: CollecTRI, DoRothEA, TRRUST; PMID 23991099
- HLA-DMA: ENCODE-distal
- HLA-DMB: ENCODE-distal
- HLA-DPA1: ENCODE-distal
- HLA-DPB1: ENCODE-distal
- HLA-DQA1: ENCODE-distal
- HLA-DQA2: ENCODE-distal
- HLA-DQB1: ENCODE-distal
- HLA-DRA: ENCODE-distal
- HLA-DRB1: ENCODE-distal
- HMOX1: CollecTRI, DoRothEA, DoRothEA-A, ExTRI, GEREDB, HOCOMOCO, HTRI, HTRIdb, JASPAR, RegNetwork, TRED, TRRUST; PMID 15242350, 15833736, 18331200
- HMSD: ENCODE-distal
- HNRNPH2: ENCODE-proximal
- HOXA7 (homeobox A7): ENCODE-proximal
- HOXB4: CollecTRI, DoRothEA, DoRothEA-A, ExTRI, HTRI, HTRIdb, RegNetwork, TRED, TRRUST; PMID 11085749, 12791656
- HOXB6: ENCODE-proximal
- HOXB7: ENCODE-proximal
- HOXC13: ENCODE-proximal
- HP: CollecTRI, ENCODE-distal, ExTRI; PMID 18167349
- HPS1: ENCODE-proximal
- HPS5: ENCODE-proximal
- HSD11B1L (hydroxysteroid 11-beta dehydrogenase 1 like): ENCODE-proximal
- HSH2D: ENCODE-distal
- HSPB3: ENCODE-distal
- HSPBAP1: ENCODE-proximal
- HYOU1: ENCODE-distal
- ICAM3: ENCODE-distal
- IFI27: ENCODE-distal
- IGF2R: CollecTRI, DoRothEA, ExTRI, HOCOMOCO, JASPAR, ReMap, RegNetwork, TRED, TRRUST; PMID 12857727
- IGFL1: ENCODE-distal
- IGFL3: ENCODE-distal
- IGLL5: ENCODE-proximal
- IL12RB1: ENCODE-distal
- IL4I1: ENCODE-distal
- ILF3: ENCODE-proximal
- IP6K1: ENCODE-proximal
- IRAG2: ENCODE-distal
- IRF2: ENCODE-distal
- ITGAL: ENCODE-distal
- ITGB4: ENCODE-distal
- JSRP1: ENCODE-distal
- KAT5: ENCODE-proximal
- KDM4C: ENCODE-proximal
- KIAA0930: ENCODE-distal
- KLC3: ENCODE-distal
- KLHL12: ENCODE-proximal
- KLHL22: ENCODE-proximal
- KLK8: ENCODE-distal
- KRT13: ENCODE-distal
- KRT14: ENCODE-distal
- KRT15: ENCODE-distal
- KRT31: ENCODE-distal
- KRTDAP: ENCODE-distal
- LAMA3: ENCODE-distal
- LAMC3: ENCODE-proximal
- LAMP1: ENCODE-proximal
- LAMTOR1: ENCODE-proximal
- LAT: ENCODE-distal
- LCN2 (lipocalin 2): ENCODE-distal
- LILRB1: ENCODE-distal
- LIPC: CollecTRI, DoRothEA, RegNetwork, TRED, TRRUST; PMID 19416648
- LMLN: ENCODE-proximal
- LONP1: DoRothEA, ENCODE-proximal, ReMap
- LRRC61: ENCODE-distal
- LSR: ENCODE-distal
- LTAP1: ENCODE-proximal
- LTB4R2: ENCODE-distal
- LY86: ENCODE-distal
- LZTFL1: ENCODE-proximal
- LZTS1: ENCODE-distal
- MAGEA12: ENCODE-distal
- MAGEA2B: ENCODE-distal
- MAGEA3: ENCODE-distal
- MAGEC2: ENCODE-distal
- MAPK1: ENCODE-proximal
- MARCHF8: DoRothEA, ENCODE-proximal, HOCOMOCO, JASPAR, ReMap
- MARCHF9: ENCODE-proximal
- MCOLN1: ENCODE-proximal
- MED28: ENCODE-proximal
- MFSD1: ENCODE-proximal
- MICOS13: ENCODE-proximal
- MMRN2: ENCODE-distal
- MPHOSPH6: ENCODE-distal
- MRGPRF: ENCODE-distal
- MRPS18C: ENCODE-proximal
- MTHFR: ENCODE-proximal
- MYH14: DoRothEA, ENCODE-distal, ReMap
- MYH9: CollecTRI, DoRothEA, RegNetwork, SIGNOR, TRED, TRRUST; PMID 11467950
- MYL11: ENCODE-distal
- MYL2: ENCODE-distal
- MYO16: ENCODE-distal
- MYO3B: ENCODE-distal
- NAGPA: ARACNe-GTEx, DoRothEA, ENCODE-proximal, ReMap
- NAPA: ENCODE-proximal
- NAPSA: ENCODE-distal
- NBPF1: ENCODE-proximal
- NDC1: ENCODE-distal
- NDUFAF5: ENCODE-proximal
- NEU4: ENCODE-proximal
- NEURL2: ENCODE-proximal
- NIBAN3: ENCODE-distal
- NKG7: ENCODE-distal
- NOL8: ENCODE-proximal
- NOTUM: ENCODE-distal
- NPNT: ENCODE-distal
- NPTN: DoRothEA, ENCODE-proximal, HOCOMOCO, ReMap
- NR5A1: CollecTRI, DoRothEA, ENCODE-distal, ExTRI, NTNU.Curated, TRRUST; PMID 18165439, 21734262
- NSD2: ENCODE-distal
- NSMCE2: DoRothEA, ENCODE-proximal, ReMap
- NTHL1: ENCODE-proximal
- NUDCD3: ENCODE-proximal
- NUP188: ENCODE-proximal
- NUP214: ENCODE-proximal
- OSGEP: ENCODE-proximal
- P2RY11 (purinergic receptor P2Y11): ENCODE-distal
- P2RY2 (purinergic receptor P2Y2): ENCODE-distal
- P2RY8: ENCODE-distal
- P4HA1: CollecTRI, DoRothEA, DoRothEA-A, HTRI, HTRIdb, TRRUST; PMID 16488890
- PALS2: ENCODE-distal
- PDE4DIP: ENCODE-proximal
- PDX1: CollecTRI, DoRothEA, RegNetwork, TRED, TRRUST; PMID 10393088
- PF4: CollecTRI, DoRothEA, ExTRI, RegNetwork, TRED, TRRUST; PMID 15187018
- PHF23: ENCODE-proximal
- PI4KA: ENCODE-proximal
- PICALM: ENCODE-proximal
- PIGR: CollecTRI, DoRothEA, ExTRI, GEREDB, NTNU.Curated, RegNetwork, TRED, TRRUST; PMID 14644095, 15864740, 9756509
- PIK3R5: ENCODE-distal
- PIP4P1: ENCODE-proximal
- PIP5K1A: ENCODE-proximal
- PKLR: CollecTRI, DoRothEA, ExTRI, NTNU.Curated, RegNetwork, TRED, TRRUST; PMID 12087089, 7852331, 9252379
- PLCG2: ENCODE-distal
- PLD3: ENCODE-proximal
- PMAIP1: ENCODE-distal
- PMF1 (polyamine modulated factor 1): ENCODE-proximal
- PNP: ENCODE-proximal
- POU2F1: CollecTRI, DoRothEA, NTNU.Curated, TRRUST; PMID 18845576
- POU2F2: ENCODE-distal
- PPIL2: ENCODE-proximal
- PPP2R3C: ENCODE-proximal
- PRAME: ENCODE-proximal
- PRDX6: DoRothEA, ENCODE-proximal, ReMap
- PRKCB: ENCODE-distal
- PRMT1: ENCODE-distal
- PROM2 (prominin 2): ENCODE-distal
- PSMB9: ENCODE-distal
- PTGS2: CollecTRI, DoRothEA, DoRothEA-A, ExTRI, HTRI, HTRIdb, NTNU.Curated, RegNetwork, TRED, TRRUST; PMID 11967217, 12057991, 14660559, 17186551
- PTPN6: CollecTRI, DoRothEA, RegNetwork, TRED, TRRUST; PMID 12071971
- PTPN7: ENCODE-distal
- PYGL: ENCODE-distal
- QRFP: CollecTRI, ENCODE-proximal, ExTRI; PMID 15856526
- QSOX1: ENCODE-distal
- QTRT1: ENCODE-proximal
- RAB36: ENCODE-proximal
- RAB3IL1: ENCODE-distal
- RAD23A: ENCODE-proximal
- RAD9A: DoRothEA, ENCODE-proximal, HOCOMOCO, JASPAR, ReMap
- RASAL3: ENCODE-distal
- RASSF2: ENCODE-proximal
- RBM15 (RNA binding motif protein 15): ENCODE-proximal
- RBM15B (RNA binding motif protein 15B): ENCODE-proximal
- RC3H2 (ring finger and CCCH-type domains 2): ENCODE-proximal
- RCBTB1: ENCODE-proximal
- RDX: ENCODE-distal
- RETREG2: ENCODE-proximal
- RIMOC1: ENCODE-proximal
- RIPOR3: ENCODE-distal
- RMND1: ENCODE-proximal
- RNASEH2C: ENCODE-proximal
- RNASEK: ENCODE-proximal
- RNFT2: ENCODE-proximal
- RPL12: ENCODE-distal
- RPUSD4: ENCODE-proximal
- RRAGB: ENCODE-proximal
- RRAGC: ENCODE-proximal
- RSPH14 (radial spoke head 14 homolog): ENCODE-proximal
- RUNX3: ENCODE-distal
- SAE1: DoRothEA, ENCODE-proximal, ReMap
- SBSN: ENCODE-distal
- SCAMP3: ENCODE-proximal
- SCYL1: DoRothEA, TRRUST; PMID 12663664
- SDF2L1: ENCODE-proximal
- SDR42E1: ENCODE-distal
- SERF2: ENCODE-proximal
- SERPINB10: ENCODE-distal
- SERPINB13: ENCODE-distal
- SERPINB2: ENCODE-distal
- SERPINB3: ENCODE-distal
- SERPINB5: ENCODE-distal
- SERPINB7: ENCODE-distal
- SF1: CollecTRI, DoRothEA, DoRothEA-A, HTRI, HTRIdb, TRRUST; PMID 18165439
- SGO1: ENCODE-proximal
- SGPL1: ENCODE-distal
- SGTA: ENCODE-proximal
- SHD: ENCODE-distal
- SHISA9: ENCODE-distal
- SHPK: ENCODE-proximal
- SIRAL1: ENCODE-proximal
- SIRAL2 (SIR2 antiphage like 2): ENCODE-distal
- SIRT1: ENCODE-proximal
- SKAP2: ENCODE-proximal
- SLC12A6: ENCODE-proximal
- SLC13A3: ENCODE-distal
- SLC19A1: CollecTRI, DoRothEA, RegNetwork, TRED, TRRUST; PMID 15214842
- SLC25A38: DoRothEA, ENCODE-proximal, ReMap
- SLC33A1: ENCODE-proximal
- SLC35A5: ENCODE-proximal
- SLC35B2: ENCODE-proximal
- SLC35D4: DoRothEA, ENCODE-distal, ReMap
- SLC35F3: ENCODE-distal
- SLC36A1: ENCODE-proximal
- SLC38A7: ENCODE-proximal
- SLC39A5: ENCODE-distal
- SLC4A1: ENCODE-distal
- SLC60A2: ENCODE-proximal
- SLC6A2: PAZAR; PMID 11333263
- SMCR8: ENCODE-proximal
- SNAP29: ENCODE-proximal
- SNRPA (small nuclear ribonucleoprotein polypeptide A): ENCODE-proximal
- SOCS5: ENCODE-proximal
- SPATA25 (spermatogenesis associated 25): ENCODE-proximal
- SPDEF: ENCODE-distal
- SPI1: ENCODE-distal
- SPIB: ENCODE-distal
- SPNS1: ENCODE-proximal
- SPPL3: ENCODE-proximal
- SSR3: ENCODE-proximal
- ST6GALNAC1: ENCODE-distal
- ST6GALNAC2 (ST6 N-acetylgalactosaminide alpha-2,6-sialyltransferase 2): ENCODE-distal
- STAC3 (SH3 and cysteine rich domain 3): ENCODE-distal
- STAT5A (signal transducer and activator of transcription 5A): ENCODE-distal
- STMN1 (stathmin 1): ENCODE-proximal
- SUB1: DoRothEA, ENCODE-distal, ENCODE-proximal, HOCOMOCO, ReMap
- SULT2A1: ENCODE-distal
- SUMF1: ENCODE-proximal
- SUPV3L1: ENCODE-proximal
- SYNGAP1: ENCODE-proximal
- SYNRG (synergin gamma): ENCODE-proximal
- TAF6L: ENCODE-proximal
- TBC1D16: ENCODE-distal
- TBC1D17: ENCODE-proximal
- TBX5: ENCODE-distal
- TCN2 (transcobalamin 2): CollecTRI, DoRothEA, DoRothEA-A, HTRI, HTRIdb, RegNetwork, TRED, TRRUST; PMID 9774437
- TDG: ENCODE-proximal
- TERT: CollecTRI, DoRothEA, DoRothEA-A, ExTRI, HTRI, HTRIdb, RegNetwork, TRED, TRRUST; PMID 12044867, 12941894, 12970752, 19047367
- TESC (tescalcin): ENCODE-distal
- TGFB1: CollecTRI, CytReg, DoRothEA, ExTRI, RegNetwork, TRED, TRRUST; PMID 14757763, 15184388, 15983197, 16488890
- TGFB2 (transforming growth factor beta 2): CollecTRI, CytReg, DoRothEA, DoRothEA-A, GEREDB, HTRI, HTRIdb, RegNetwork, TRED, TRRUST; PMID 10567368, 11776974, 8943301
- TGM1 (transglutaminase 1): ENCODE-distal
- THAP5: ENCODE-proximal
- THAP8: ENCODE-proximal
- THBS1: CollecTRI, DoRothEA, ExTRI, RegNetwork, TRED, TRRUST; PMID 15184388, 20410211
- TKFC: ENCODE-distal
- TMED6: ENCODE-distal
- TMEM116: ENCODE-proximal
- TMEM273: ENCODE-proximal
- TMEM42: ENCODE-proximal
- TNFRSF13B (TNF receptor superfamily member 13B): ENCODE-distal
- TNNI3: ENCODE-distal
- TNPO2: ENCODE-proximal
- TOGARAM1: DoRothEA, ENCODE-proximal, ReMap
- TOM1L2: ENCODE-proximal
- TOP3A: CollecTRI, DoRothEA, ExTRI, RegNetwork, TRED, TRRUST; PMID 11557042
- TOP3B: ENCODE-proximal
- TPP1: ENCODE-proximal
- TRAF3: ENCODE-distal
- TRAPPC2L: ENCODE-proximal
- TRIM37: ENCODE-distal
- TRMO: ENCODE-proximal
- TSC2: ENCODE-proximal
- TSPAN31: ENCODE-proximal
- TSPO: ENCODE-distal
- TSR3: ENCODE-proximal
- TUBGCP2: ENCODE-distal
- TYROBP: ENCODE-distal
- U2SURP: ENCODE-proximal
- UBAP2: ENCODE-proximal
- UBAP2L: ENCODE-proximal
- UBE2B: ENCODE-proximal
- UBE2Q1: ENCODE-proximal
- UVRAG: ENCODE-proximal
- VPS11: ENCODE-proximal
- VPS26A: ENCODE-proximal
- VPS33A: ENCODE-proximal
- WASHC2A: ENCODE-proximal
- WASHC2C: ENCODE-proximal
- WASHC5: ENCODE-proximal
- WBP2: ENCODE-proximal
- WDR62: ENCODE-proximal
- WDR81: ARACNe-GTEx, DoRothEA, ENCODE-proximal, HOCOMOCO, JASPAR, ReMap
- WWP2: ENCODE-proximal
- YBX1: DoRothEA, ENCODE-proximal, ReMap
- YDJC: ENCODE-proximal
- YPEL1: ENCODE-proximal
- ZBTB40: DoRothEA, ENCODE-proximal, HOCOMOCO, ReMap
- ZC3H11A: ENCODE-proximal
- ZCCHC7: ENCODE-distal
- ZFYVE26: ENCODE-proximal
- ZNF175: ENCODE-distal
- ZNF280A: ENCODE-proximal
- ZNF280B: ENCODE-proximal
- ZNF280D: ENCODE-distal
- ZNF292: ENCODE-proximal
- ZNF358 (zinc finger protein 358): ENCODE-proximal
- ZNF460: ENCODE-distal
- ZNF507: DoRothEA, ENCODE-proximal, HOCOMOCO, ReMap
- ZNF587: ENCODE-distal
- ZNF595: ENCODE-proximal
- ZNF718 (zinc finger protein 718): ENCODE-proximal
- ZNF805: ENCODE-distal

Transcription factor: USF2 (upstream transcription factor 2, c-fos interacting)
